# CK group Caeel

Organism: Caenorhabditis elegans
Source: Phospho.ELM

Substrates and sites (2):
- mau-8 (Phosducin domain-containing protein): S254 GGYASDSDNESEDDD; PMID 16580661
- pkd-2 (Polycystin-2): S534 LNMFLAIINDSYVEVKAELAR; PMID 16481400, 17581863
